EGFR contributes to immunotherapy resistance by modulating multiple tumor‐intrinsic mechanisms, taking PD‐L1 regulation as an example
EGFR: New Insights on Its Activation and Mutation in Tumor and Tumor Immunotherapy. Yuanzhuo Gu, et al. Adv Sci (Weinh). 2025 Sep;12(36). PMC12462975, F4

EGFR contributes to immunotherapy resistance by modulating multiple tumor‐intrinsic mechanisms, taking PD‐L1 regulation as an example. A) The impact of EGFR on tumor cells. Activated and mutated EGFR in tumor cells affect immunotherapy in four ways: 1) EGFR signaling decreases MHC levels in tumor cells, reducing their antigen presentation; 2) EGFR modulates TMB levels in tumor cells, reducing their recognition by immune cells; 3) EGFR signaling promotes the expression of immune‐suppressive molecules like CD73 and ILT4 in tumor cells, suppressing immune cell function; 4) EGFR signaling stimulates tumor cells to secrete immunosuppressive cytokines such as IL‐6 and CXCL10, inhibiting immune cell infiltration and function; 5) EGFR signaling can alter tumor cell morphology, inducing mesenchymal transition and promoting metastasis. B) PD‐L1 expression is regulated by the downstream of EGFR mutation. EGFR mutation stimulates PD‐L1 transcription levels via multiple downstream oncogenic signaling pathways, enhances the mRNA stability via the RAS‐ERK1/2‐TPP pathway, and enhances PD‐L1 protein stability via the PI3K/mTOR pathway

Automatic matches of the figure's words to Homo sapiens gene names (unchecked): EGFR, CD47, CD70, CXCL10, CXCL5, CCL22, MTOR, IRF1
